Organism: Homo sapiens
Source: PhosphoSitePlus regulatory sites

Modified sites with a known effect (9):
- Y81 phosphorylation: WEVGSITyDTLSAQA | function: enzymatic activity, induced | PMID 32653904
- S114 phosphorylation: RKLQGRPsPGPPAPE | function: molecular association, regulation; intracellular localization; enzymatic activity, induced | protein binding: ERK2 (disrupted) | PMID 16270749; 20213743; 35182051
- T495 phosphorylation: TGITRKKtFKEVANA | function: molecular association, regulation; intracellular localization; enzymatic activity, inhibited | protein binding: Calmodulin (disrupted) | PMID 11397791; 12574113; 21757745; 33539947; 33578126; 35074481; 35617030; 35884891; 37547981
- S615 O-GlcNAc: SYKIRFNsISCSDPL | function: molecular association, regulation; protein conformation; phosphorylation; enzymatic activity, induced | protein binding: eNOS (disrupted) | note: regulates phosphorylation at S1177 | PMID 32863226
- S633 phosphorylation: WRRKRKEsSNTDSAG | domain Flavodoxin_1 | function: molecular association, regulation; enzymatic activity, induced | process: cell motility, induced; signaling pathway regulation | protein binding: JNK1 (disrupted); ERK2 (disrupted); P38A (disrupted) | PMID 23768697; 26598507; 35182051; 38513962
- Y657 phosphorylation: FGLGSRAyPHFCAFA | domain Flavodoxin_1 | function: enzymatic activity, inhibited | PMID 18483407; 19934023; 28444132
- T866 O-GlcNAc: LTFFLDItSPPSPQL | function: enzymatic activity, induced | PMID 33168911
- S1177 phosphorylation: TSRIRTQsFSLQERQ | function: intracellular localization; enzymatic activity, induced | process: cell motility, induced; transcription, induced; signaling pathway regulation; cell differentiation, altered; cell differentiation, induced; cell growth, induced; cell motility, altered; cytoskeletal reorganization | note: ; Angiogenesis, induced | PMID 10376603; 11319202; 11402048; 11425855; 11978735; 12446767; 12511559; 12791703; 15136572; 15319357; 15728587; 16043647; 16270749; 18622039; 18718903; 21757745; 23768697; 26132171; 31923467; 32653904; 32763515; 32863226; 32879145; 33162896; 33539947; 33836561; 34026871; 34078530; 34204249; 34499618; 35559724; 35747946; 35817960; 35884891; 37139425; 37336943; 38374138
- S1179 phosphorylation: RIRTQSFsLQERQLR | function: enzymatic activity, induced | process: apoptosis, inhibited | PMID 10973320; 33539947; 34499618

Protein: NOS3 (nitric oxide synthase 3)
Protein type: Amino Acid Metabolism - arginine and proline; EC 1.14.13.39; Oxidoreductase
UniProt: P29474
